Pathway figure: A schematic diagram of the astaxanthin and Beta-ionone synthesis pathways
Paper: Optimizing the localization of astaxanthin enzymes for improved productivity. Lijun Ye, et al. Biotechnol Biofuels. 2018;11:278. PMC6180651, Fig. 1

Caption: A schematic diagram of the astaxanthin and β-ionone synthesis pathways. The complex astaxanthin synthesis pathway comprises two enzymes, β-carotene ketolase (CrtW) and β-carotene hydroxylase (CrtZ), which perform four interchangeable reactions initiated from β-carotene, the substrate of the reaction
